TGF-beta signaling pathway (part 2 of 2)
Source: PANTHER, through Pathway Commons. Organism: Homo sapiens.
The pairs below are inferred automatically from reactions and complexes. Any citations are for those, not for the pair itself.

Binary relations derived from the pathway's reactions:
Found in complexes with one another: BMP5, BMPR2, TGFBR1 [PMID 11752591, 15871923].
Found in complexes with one another: ACVRL1, BMP6, BMPR2 [PMID 11752591, 15871923].
Found in complexes with one another: ACVRL1, BMP7, BMPR2 [PMID 11752591, 15871923].
Found in complexes with one another: ACVRL1, BMP8A, BMPR2.
Found in complexes with one another: ACVRL1, BMP8B, BMPR2 [PMID 11752591, 15871923].
Found in complexes with one another: ACVRL1, BMPR2, GDF1.
Found in complexes with one another: ACVRL1, BMPR2, GDF10 [PMID 11752591, 15871923].
Found in complexes with one another: ACVRL1, BMPR2, GDF11 [PMID 11752591, 15871923].
Found in complexes with one another: ACVRL1, BMPR2, GDF15.
Found in complexes with one another: ACVRL1, BMPR2, GDF2 [PMID 11752591, 15871923].
Found in complexes with one another: ACVRL1, BMPR2, GDF3 [PMID 11752591, 15871923].
Found in complexes with one another: ACVRL1, BMPR2, GDF5 [PMID 11752591, 15871923].
Found in complexes with one another: ACVRL1, BMPR2, GDF6 [PMID 11752591, 15871923].
Found in complexes with one another: ACVRL1, BMPR2, GDF7 [PMID 11752591, 15871923].
Found in complexes with one another: ACVRL1, BMPR2, GDF9 [PMID 11752591, 15871923].
Found in complexes with one another: ACVRL1, BMPR2, GDNF.
Found in complexes with one another: ACVRL1, BMPR2, INHBA [PMID 11752591].
Found in complexes with one another: ACVRL1, BMPR2, INHBB [PMID 11752591].
Found in complexes with one another: ACVRL1, BMPR2, INHBC [PMID 11752591].
Found in complexes with one another: ACVRL1, BMPR2, INHBE [PMID 11752591].
Found in complexes with one another: ACVRL1, BMPR2, LEFTY1.
Found in complexes with one another: ACVRL1, BMPR2, LEFTY2.
Found in complexes with one another: ACVRL1, BMPR2, MSTN [PMID 11752591, 15871923].
Found in complexes with one another: ACVRL1, BMPR2, NODAL [PMID 11752591].
Found in complexes with one another: ACVRL1, BMPR2, TGFB2 [PMID 11752591].
Found in complexes with one another: ACVRL1, BMPR2, TGFB3 [PMID 11752591].
Found in complexes with one another: ACVRL1, BMPR2, TLL1.
Found in complexes with one another: ACVRL1, BMPR2, TLL2.
Found in complexes with one another: ACVR1, BMP1, TGFBR2 [PMID 11752591].
Found in complexes with one another: ACVR1B, BMP10, TGFBR2 [PMID 11752591].
Found in complexes with one another: ACVR1C, BMP15, TGFBR2 [PMID 11752591].
Found in complexes with one another: ACVRL1, BMP2, TGFBR2 [PMID 11752591].
Found in complexes with one another: BMP3, BMPR1A, TGFBR2 [PMID 11752591].
Found in complexes with one another: BMP4, BMPR1B, TGFBR2 [PMID 11752591].
Found in complexes with one another: BMP5, TGFBR1, TGFBR2 [PMID 1333888, 8051105, 8679613, 8774881, 8819159, 9311995 and 14 more].
Found in complexes with one another: BMP6, BMPR1A, TGFBR2 [PMID 11752591, 15871923].
Found in complexes with one another: BMP7, BMPR1A, TGFBR2 [PMID 11752591, 15871923].
Found in complexes with one another: BMP8A, BMPR1A, TGFBR2.
Found in complexes with one another: BMP8B, BMPR1A, TGFBR2 [PMID 11752591, 15871923].
Found in complexes with one another: BMPR1A, GDF1, TGFBR2.
Found in complexes with one another: BMPR1A, GDF10, TGFBR2 [PMID 11752591, 15871923].
Found in complexes with one another: BMPR1A, GDF11, TGFBR2 [PMID 11752591, 15871923].
Found in complexes with one another: BMPR1A, GDF15, TGFBR2.
Found in complexes with one another: BMPR1A, GDF2, TGFBR2 [PMID 11752591, 15871923].
Found in complexes with one another: BMPR1A, GDF3, TGFBR2 [PMID 11752591, 15871923].
Found in complexes with one another: BMPR1A, GDF5, TGFBR2 [PMID 11752591, 15871923].
Found in complexes with one another: BMPR1A, GDF6, TGFBR2 [PMID 11752591, 15871923].
Found in complexes with one another: BMPR1A, GDF7, TGFBR2 [PMID 11752591, 15871923].
Found in complexes with one another: BMPR1A, GDF9, TGFBR2 [PMID 11752591, 15871923].
Found in complexes with one another: BMPR1A, GDNF, TGFBR2.
Found in complexes with one another: BMPR1A, INHBA, TGFBR2 [PMID 11752591].
Found in complexes with one another: BMPR1A, INHBB, TGFBR2 [PMID 11752591].
Found in complexes with one another: BMPR1A, INHBC, TGFBR2 [PMID 11752591].
Found in complexes with one another: BMPR1A, INHBE, TGFBR2 [PMID 11752591].
Found in complexes with one another: BMPR1A, LEFTY1, TGFBR2.
Found in complexes with one another: BMPR1A, LEFTY2, TGFBR2.
Found in complexes with one another: BMPR1A, MSTN, TGFBR2 [PMID 11752591, 15871923].
Found in complexes with one another: BMPR1A, NODAL, TGFBR2 [PMID 11752591].
Found in complexes with one another: BMPR1A, TGFB2, TGFBR2 [PMID 11752591].
Found in complexes with one another: BMPR1A, TGFB3, TGFBR2 [PMID 11752591, 11850637, 16289576].
Found in complexes with one another: BMPR1A, TGFBR2, TLL1.
Found in complexes with one another: BMPR1A, TGFBR2, TLL2.
Found in complexes with one another: ACVR1, BMP10 [PMID 11752591].
Found in complexes with one another: ACVR1, BMP15 [PMID 11752591].
Found in complexes with one another: ACVR1, BMP2 [PMID 11752591].
Found in complexes with one another: ACVR1, BMP3 [PMID 11752591].
Found in complexes with one another: ACVR1, BMP4 [PMID 11752591].
Found in complexes with one another: ACVR1, BMP5 [PMID 11752591].
Found in complexes with one another: ACVR1B, BMP1.
Found in complexes with one another: ACVR1B, BMP15 [PMID 11752591].
Found in complexes with one another: ACVR1B, BMP2 [PMID 11752591].
Found in complexes with one another: ACVR1B, BMP3 [PMID 11752591].
Found in complexes with one another: ACVR1B, BMP4 [PMID 11752591].
Found in complexes with one another: ACVR1B, BMP5 [PMID 11752591].
Found in complexes with one another: ACVR1C, BMP1.
Found in complexes with one another: ACVR1C, BMP10.
Found in complexes with one another: ACVR1C, BMP2.
Found in complexes with one another: ACVR1C, BMP3.
Found in complexes with one another: ACVR1C, BMP4.
Found in complexes with one another: ACVR1C, BMP5.
Found in complexes with one another: ACVRL1, BMP1.
Found in complexes with one another: ACVRL1, BMP10 [PMID 11752591].
Found in complexes with one another: ACVRL1, BMP15 [PMID 11752591].
Found in complexes with one another: ACVRL1, BMP3 [PMID 11752591].
Found in complexes with one another: ACVRL1, BMP4 [PMID 11752591].
Found in complexes with one another: ACVRL1, BMP5 [PMID 11752591].
Found in complexes with one another: BMP1, BMPR1A.
Found in complexes with one another: BMP10, BMPR1A [PMID 11752591, 15871923].
Found in complexes with one another: BMP15, BMPR1A [PMID 11752591, 15871923].
Found in complexes with one another: BMP2, BMPR1A [PMID 10232991, 10881198, 11752591, 14687659, 15871923].
Found in complexes with one another: BMP4, BMPR1A [PMID 10881198, 11752591, 15871923].
Found in complexes with one another: BMP5, BMPR1A [PMID 11752591, 15871923].
Found in complexes with one another: BMP1, BMPR1B.
Found in complexes with one another: BMP10, BMPR1B [PMID 11752591, 15871923].
Found in complexes with one another: BMP15, BMPR1B [PMID 11752591, 15871923].
Found in complexes with one another: BMP2, BMPR1B [PMID 10232991, 11752591, 14687659, 15871923].
Found in complexes with one another: BMP3, BMPR1B [PMID 11752591, 15871923].
Found in complexes with one another: BMP5, BMPR1B [PMID 11752591, 15871923].
Found in complexes with one another: BMP6, BMPR1B [PMID 11752591, 15871923].
Found in complexes with one another: BMP7, BMPR1B [PMID 11752591, 15871923].
Found in complexes with one another: BMP8A, BMPR1B.
Found in complexes with one another: BMP8B, BMPR1B [PMID 11752591, 15871923].
Found in complexes with one another: BMPR1B, GDF1.
Found in complexes with one another: BMPR1B, GDF10 [PMID 11752591, 15871923].
Found in complexes with one another: BMPR1B, GDF11 [PMID 11752591, 15871923].
Found in complexes with one another: BMPR1B, GDF15.
Found in complexes with one another: BMPR1B, GDF2 [PMID 11752591, 15871923].
Found in complexes with one another: BMPR1B, GDF3 [PMID 11752591, 15871923].
Found in complexes with one another: BMPR1B, GDF5 [PMID 11752591, 15871923].
Found in complexes with one another: BMPR1B, GDF6 [PMID 11752591, 15871923].
Found in complexes with one another: BMPR1B, GDF7 [PMID 11752591, 15871923].
Found in complexes with one another: BMPR1B, GDF9 [PMID 11752591, 15871923].
Found in complexes with one another: BMPR1B, GDNF.
Found in complexes with one another: BMPR1B, INHBA [PMID 11752591].
Found in complexes with one another: BMPR1B, INHBB [PMID 11752591].
Found in complexes with one another: BMPR1B, INHBC [PMID 11752591].
Found in complexes with one another: BMPR1B, INHBE [PMID 11752591].
Found in complexes with one another: BMPR1B, LEFTY1.
Found in complexes with one another: BMPR1B, LEFTY2.
Found in complexes with one another: BMPR1B, MSTN [PMID 11752591, 15871923].
Found in complexes with one another: BMPR1B, NODAL [PMID 11752591].
Found in complexes with one another: BMPR1B, TGFB2 [PMID 11752591].
Found in complexes with one another: BMPR1B, TGFB3 [PMID 11752591].
Found in complexes with one another: BMPR1B, TLL1.
Found in complexes with one another: BMPR1B, TLL2.
Found in complexes with one another: BMP1, TGFBR1.
Found in complexes with one another: BMP10, TGFBR1 [PMID 11752591].
Found in complexes with one another: BMP15, TGFBR1 [PMID 11752591].
Found in complexes with one another: BMP2, TGFBR1 [PMID 11752591].
Found in complexes with one another: BMP3, TGFBR1 [PMID 11752591].
Found in complexes with one another: BMP4, TGFBR1 [PMID 11752591].
Found in complexes with one another: BMP6, TGFBR1 [PMID 11752591].
Found in complexes with one another: BMP7, TGFBR1 [PMID 11752591].
Found in complexes with one another: BMP8A, TGFBR1.
Found in complexes with one another: BMP8B, TGFBR1 [PMID 11752591].
Found in complexes with one another: GDF1, TGFBR1.
Found in complexes with one another: GDF10, TGFBR1 [PMID 11752591].
Found in complexes with one another: GDF11, TGFBR1 [PMID 11752591].
Found in complexes with one another: GDF15, TGFBR1.
Found in complexes with one another: GDF2, TGFBR1 [PMID 11752591].
Found in complexes with one another: GDF3, TGFBR1 [PMID 11752591].
Found in complexes with one another: GDF5, TGFBR1 [PMID 11752591].
Found in complexes with one another: GDF6, TGFBR1 [PMID 11752591].
Found in complexes with one another: GDF7, TGFBR1 [PMID 11752591].
Found in complexes with one another: GDF9, TGFBR1 [PMID 11752591].
Found in complexes with one another: GDNF, TGFBR1.
Found in complexes with one another: INHBA, TGFBR1 [PMID 11752591].
Found in complexes with one another: INHBB, TGFBR1 [PMID 11752591].
Found in complexes with one another: INHBC, TGFBR1 [PMID 11752591].
Found in complexes with one another: INHBE, TGFBR1 [PMID 11752591].
Found in complexes with one another: LEFTY1, TGFBR1.
Found in complexes with one another: LEFTY2, TGFBR1.
Found in complexes with one another: MSTN, TGFBR1 [PMID 11752591].
Found in complexes with one another: NODAL, TGFBR1 [PMID 11752591].
Found in complexes with one another: TGFB2, TGFBR1 [PMID 11752591].
Found in complexes with one another: TGFB3, TGFBR1 [PMID 11752591, 16289576].
Found in complexes with one another: TGFBR1, TLL1.
Found in complexes with one another: TGFBR1, TLL2.
Found in complexes with one another: ATF2, SMAD1, SMAD4 [PMID 10232991, 10775259, 11752591, 14681455, 15871923, 16123801 and 1 more].
Found in complexes with one another: CITED1, SMAD2, SMAD4 [PMID 9389648, 10199400, 11752591, 14681455, 15871923, 16123801 and 5 more].
Found in complexes with one another: CITED2, SMAD3, SMAD4 [PMID 9732876, 10220381, 10575014, 10942775, 11432852, 11752591 and 11 more].
Found in complexes with one another: CREBBP, SMAD4, SMAD5 [PMID 10232991, 11752591, 15871923, 16123801, 16751102, 17283070 and 1 more].
Found in complexes with one another: DCP1B, SMAD4, SMAD9 [PMID 11752591, 15871923, 16123801].
Found in complexes with one another: EP300, SMAD1, SMAD4 [PMID 10205054, 10232991, 10673036, 11752591, 17719560].
Found in complexes with one another: FOSL1, SMAD1, SMAD4.
Found in complexes with one another: FOXH1, SMAD1, SMAD4 [PMID 9389648, 10199400].
Found in complexes with one another: JUN, SMAD1, SMAD4 [PMID 9732876, 10220381].
Found in complexes with one another: JUNB, SMAD1, SMAD4.
Found in complexes with one another: JUND, SMAD1, SMAD4 [PMID 10942775].
Found in complexes with one another: SKI, SMAD1, SMAD4 [PMID 10485843, 10575014, 11752591, 17283070].
Found in complexes with one another: SKIL, SMAD1, SMAD4 [PMID 10485843, 11752591].
Found in complexes with one another: SMAD1, SMAD4, SNIP1.
Found in complexes with one another: CITED1, SMAD1.
Found in complexes with one another: CITED2, SMAD1.
Found in complexes with one another: CREBBP, SMAD1 [PMID 10232991, 10673036, 11752591, 17719560].
Found in complexes with one another: DCP1B, SMAD1.
Found in complexes with one another: SMAD1, SMURF1.
Found in complexes with one another: SMAD1, SMURF2.
Found in complexes with one another: ATF2, SMAD2.
Found in complexes with one another: CITED2, SMAD2.
Found in complexes with one another: CREBBP, SMAD2 [PMID 11752591, 16751102, 17283070, 17719560].
Found in complexes with one another: DCP1B, SMAD2.
Found in complexes with one another: EP300, SMAD2 [PMID 11752591, 17719560].
Found in complexes with one another: FOSL1, SMAD2.
Found in complexes with one another: FOXH1, SMAD2 [PMID 9389648, 10199400].
Found in complexes with one another: JUN, SMAD2.
Found in complexes with one another: JUNB, SMAD2.
Found in complexes with one another: JUND, SMAD2.
Found in complexes with one another: SKI, SMAD2 [PMID 10485843, 11752591, 17283070].
Found in complexes with one another: SKIL, SMAD2 [PMID 11752591].
Found in complexes with one another: SMAD2, SNIP1.
Found in complexes with one another: SMAD2, SMURF1.
Found in complexes with one another: SMAD2, SMURF2.
Found in complexes with one another: ATF2, SMAD3.
Found in complexes with one another: CITED1, SMAD3.
Found in complexes with one another: CREBBP, SMAD3 [PMID 11752591, 16751102, 17283070, 17719560].
Found in complexes with one another: DCP1B, SMAD3.
Found in complexes with one another: EP300, SMAD3 [PMID 11752591, 14691252, 17719560].
Found in complexes with one another: FOSL1, SMAD3.
Found in complexes with one another: FOXH1, SMAD3.
Found in complexes with one another: JUN, SMAD3 [PMID 9732876, 10220381].
Found in complexes with one another: JUNB, SMAD3.
Found in complexes with one another: JUND, SMAD3 [PMID 10942775].
Found in complexes with one another: SKI, SMAD3 [PMID 10485843, 10575014, 11752591, 17283070].
Found in complexes with one another: SKIL, SMAD3 [PMID 11389444, 11752591].
Found in complexes with one another: SMAD3, SNIP1.
Found in complexes with one another: SMAD3, SMURF1.
Found in complexes with one another: SMAD3, SMURF2 [PMID 11389444].
Found in complexes with one another: ATF2, SMAD5.
Found in complexes with one another: CITED1, SMAD5.
Found in complexes with one another: CITED2, SMAD5.
Found in complexes with one another: DCP1B, SMAD5.
Found in complexes with one another: EP300, SMAD5 [PMID 11752591, 17719560].
Found in complexes with one another: FOSL1, SMAD5.
Found in complexes with one another: FOXH1, SMAD5.
Found in complexes with one another: JUN, SMAD5.
Found in complexes with one another: JUNB, SMAD5.
Found in complexes with one another: JUND, SMAD5.
Found in complexes with one another: SKI, SMAD5 [PMID 11752591].
Found in complexes with one another: SKIL, SMAD5 [PMID 11752591].
Found in complexes with one another: SMAD5, SNIP1.
Found in complexes with one another: SMAD5, SMURF1.
Found in complexes with one another: SMAD5, SMURF2.
Found in complexes with one another: ATF2, SMAD9.
Found in complexes with one another: CITED1, SMAD9.
Found in complexes with one another: CITED2, SMAD9.
Found in complexes with one another: CREBBP, SMAD9 [PMID 11752591, 17719560].
Found in complexes with one another: EP300, SMAD9 [PMID 11752591, 17719560].
Found in complexes with one another: FOSL1, SMAD9.
Found in complexes with one another: FOXH1, SMAD9.
Found in complexes with one another: JUN, SMAD9.
Found in complexes with one another: JUNB, SMAD9.
Found in complexes with one another: JUND, SMAD9.
Found in complexes with one another: SKI, SMAD9 [PMID 11752591].
Found in complexes with one another: SKIL, SMAD9 [PMID 11752591].
Found in complexes with one another: SMAD9, SNIP1.
Found in complexes with one another: SMAD9, SMURF1.
Found in complexes with one another: SMAD9, SMURF2.
Found in complexes with one another: MAP3K7, TAB1 [PMID 11460167, 12242293, 12620219, 14687659, 14743216, 15733830 and 2 more].
Found in complexes with one another: MAP3K7CL, TAB1.